A pathway in Danio rerio.

Interactions:
- PI3k (pik3cb, pik3cd, pik3cg, pik3ca) -> gsk3b (gsk3ba) {P at Ser9}
- gsk3b (gsk3ba) {P at Ser9} -> (erk2 (mapk1) {P}, erk1 (mapk3) {P})
- (wnt11 (wnt11f2), wnt5b, wnt3a, wnt8a, wnt3, wnt7ba) -> gsk3b (gsk3ba) {P at Ser9}
- (wnt11 (wnt11f2), wnt5b, wnt3a, wnt8a, wnt3, wnt7ba) <-> (spt (tbx16), tbx6, ntl (tbxta))
- (wnt11 (wnt11f2), wnt5b, wnt3a, wnt8a, wnt3, wnt7ba) -> (notum1a, dkk1a, dkk1b)
- (wnt11 (wnt11f2), wnt5b, wnt3a, wnt8a, wnt3, wnt7ba) -| spred3 [nucleus]
- (spt (tbx16), tbx6, ntl (tbxta)) <-> (fgf8a, fgf3, fgf10a, fgf4, fgf17, fgf19, fgf24, fgf10b, fgf16)
- (fgf8a, fgf3, fgf10a, fgf4, fgf17, fgf19, fgf24, fgf10b, fgf16) -> (erk2 (mapk1) {P}, erk1 (mapk3) {P})
- (fgf8a, fgf3, fgf10a, fgf4, fgf17, fgf19, fgf24, fgf10b, fgf16) -| (notum1a, dkk1a, dkk1b)
- (fgf8a, fgf3, fgf10a, fgf4, fgf17, fgf19, fgf24, fgf10b, fgf16) -> spred3 [nucleus]

Genes and proteins (29): pik3cb, gsk3ba, tbx16, notum1a, dkk1a, mapk1, fgf8a, wnt11f2, tbx6, dkk1b, mapk3, tbxta, spred3, pik3cd, pik3cg, pik3ca, fgf3, fgf10a, fgf4, fgf17, fgf19, fgf24, fgf10b, fgf16, wnt5b, wnt3a, wnt8a, wnt3, wnt7ba

This is the pathway: Model of Fgf and Wnt crosstalk in tailbud
Danio rerio pathway, WikiPathways WP4021
Classified as: fibroblast growth factor signaling pathway; Wnt signaling pathway

A simple model of the Fgf and Wnt gene network in the zebrafish tailbud. 
Fgf signaling inhibits transcription of the Wnt inhibitors dkk1 and notum1a. PI3k signaling activates the Wnt pathway by phosphorylating (inactivating) Gsk3β. Phosphorylation of Gsk3β also leads to an increase in active Erk levels, suggesting Wnt signaling promotes Mapk activity. Fgf and Wnt have opposing effects on transcription of co-regulated genes, which include Fgf (spred3) and Wnt (dkk1, notum1a) inhibitors. (From Stulberg et al)

Diagram labels: Autoregulatory loop
References:
- Stulberg MJ et al. (2012) Crosstalk between Fgf and Wnt signaling in the zebrafish tailbud. Dev Biol. PMID 22796649